ZK118182
Type: synthetic organic

Targets:
- DP1 receptor [PTGDR] (agonist, full agonist, selective; pKi 7.3; human; PMID 10772998)
- EP1 receptor [PTGER1] (agonist, partial agonist; pKi 7.1; human; PMID 11999132)